SynGO synapse annotation of Adgrl2
Organism: Mus musculus
Type: Gene Ontology causal activity model
Rationale: Latrophilin-2 loss in postsynaptic hippocampal neurons cultured from KO mice reduced spine density and staining for excitatory markers but not inhibitory synapses, as shown in Fig. 2B-J. In agreement, Fig. 2K,L shows that postsynaptic loss of latrophilin-2 in cultured hippocampal neurons reduces the frequency and amplitude of excitatory miniature events. Fig. 4 shows that latrophilin-2 is also required in vivo for normal spine numbers and its loss reduces spine numbers in CA1 stratum lacunosum moleculare, where it is expressed, but not in other strata. This region-specific effect on functional synapse assembly is supported by the result that postsynaptic Lphn2 deletion in CA1 impairs excitatory synaptic transmission of entorhinal cortex inputs, shown in Fig. 5.. Experimental description: Conditional Lphn2 KO mice were generated. Hippocampal neurons were cultured from Lphn2 cKO mice.
Gene products: Adgrl2

Annotated activities:
1. activity of Adgrl2 [confocal microscopy, field potential recording, knockout: PMID 28972101]
   part of: synapse organization (occurs in glutamatergic synapse (part of hippocampal formation)) [PMID 28972101]